MNXR154299: Acyl-CoA: diacylglycerol acyltransferase (14:0/20:5(5Z,8Z,11Z,14Z,17Z)/16:1(9Z))

Reaction: 1,2-Diacyl-sn-glycerol(14:0/20:5(5Z,8Z,11Z,14Z,17Z)) + (9Z)-hexadecenoyl-CoA = Triacylglycerol (14:0/20:5(5Z,8Z,11Z,14Z,17Z)/16:1(9Z)) + CoA
Not balanced or not checked.
Compounds:
- 1,2-Diacyl-sn-glycerol(14:0/20:5(5Z,8Z,11Z,14Z,17Z)) (MNXM1091508; biggM:12dgr140205n3)
- (9Z)-hexadecenoyl-CoA (MNXM1364251; chebi:61540), C37H60N7O17P3S, charge -4, SMILES CCCCCC/C=C\CCCCCCCC(=O)SCCNC(=O)CCNC(=O)[C@H](O)C(C)(C)COP(=O)([O-])OP(=O)([O-])OC[C@H]1O[C@@H](N2C=NC3=C2N=CN=C3N)[C@H](O)[C@@H]1OP(=O)([O-])[O-]
- Triacylglycerol (14:0/20:5(5Z,8Z,11Z,14Z,17Z)/16:1(9Z)) (MNXM1094164; biggM:tag140205n31619Z)
- CoA (MNXM727276; chebi:57287), C21H32N7O16P3S, charge -4, SMILES CC(C)(COP(=O)([O-])OP(=O)([O-])OC[C@H]1O[C@@H](N2C=NC3=C2N=CN=C3N)[C@H](O)[C@@H]1OP(=O)([O-])[O-])[C@@H](O)C(=O)NCCC(=O)NCCS

The same reaction in each source database:
- BiGG ACOADAGAT_MYRS_EPA_HDE_c (Acyl-CoA: diacylglycerol acyltransferase (14:0/20:5(5Z,8Z,11Z,14Z,17Z)/16:1(9Z))): Coenzyme A + Triacylglycerol (14:0/20:5(5Z,8Z,11Z,14Z,17Z)/16:1(9Z)) = Hexadecenoyl-CoA (n-C16:1CoA) + 1,2-Diacyl-sn-glycerol(14:0/20:5(5Z,8Z,11Z,14Z,17Z))
